Cd164 (MGI:MGI:1859568)
Organism: Mus musculus
Type: Gene Ontology causal activity model

Annotated activities:
- Cd164 acts causally upstream of or within heterophilic cell-cell adhesion [sequence orthology: PMID 10491205]
- Cd164 acts causally upstream of or within cell adhesion [sequence orthology: PMID 10491205]
Other statements:
- Cd164 (located in plasma membrane) [sequence orthology: PMID 10491205]